EC 1.4.3.27: homospermidine oxidase

Reaction catalysed:
- sym-homospermidine + 2 O2 + H2O = 1-formylpyrrolizidine + 2 H2O2 + 2 NH4(+)
Comments:
- The copper-containing enzyme has been isolated from the plant Heliotropium indicum.
- It is involved in the biosynthesis of the pyrrolizidine alkaloid (-)-trachelanthamidine which acts as a secondary metabolite for the defense against herbivores.
- The oxidation of sym-homospermidine proceeds in three steps and results in a cyclization.
Class: Oxidoreductases (EC 1.-.-.-) > Acting on the CH-NH2 group of donors (EC 1.4.-.-) > With oxygen as acceptor (EC 1.4.3.-)
Rhea reactions: sym-homospermidine + 2 O2 + H2O = 1-formylpyrrolizidine + 2 H2O2 + 2 NH4(+) (RHEA:77907)
Cofactors recorded on its proteins: Cu cation (1), Zn(2+) (1), L-topaquinone residue (1), Mn(2+) (1)
Pathways recorded on its proteins:
- Amine and polyamine degradation (1)

Swiss-Prot proteins (1 in 1 organisms):
- Heliotropium indicum (Indian heliotrope): HSO (A0A8T9EMC0)
